Candidate Homo sapiens genes, from OCR of the figure and alias matching: SMAD2, SMAD3, RHO, SMAD4, PAEP

Caption: Fibroblasts involved in the EPAC pathway and connection with fibrosis. Activation of PKA and EPAC differentially inhibits specific fibroblast functions, activation of EPAC inhibits fibroblast proliferation, and both PKA and EPAC contribute to the inhibition of α-SMA expression and fibroblast transition to myofibroblasts. PGE2 inhibits lung fibroblast collagen expression and proliferation via independent cAMP effectors. Through FP receptor signals, PGF2α can enhance collagen synthesis in fibroblasts., Profibrotic effects of angiotensin Ⅱ (Ang Ⅱ) and TGF-β1 can potentially through SMAD inhibition, cAMP activation of EPAC1 and PKA lowers expression of collagens Ⅰ and III. Together, ECM synthesis, fibroblast proliferation and collagen production will aggravate fibrosis.
Paper: The Potentially Therapeutic Role of EPAC in Curbing the Process of Idiopathic Pulmonary Fibrosis via Differential Cellular Pathways. Xinwei Cao, et al. J Inflamm Res. 2021;14:611-619. PMC7926039, F2
Pathway figure: Fibroblasts involved in the EPAC pathway and connection with fibrosis
